KRTCAP3 (Homo sapiens): relations recorded in Comparative Toxicogenomics Database

KRTCAP3 is affected by N(alpha)-methyl-L-tryptophan [PMID 31054353]; aflatoxin B1 [PMID 27153756]; aristolochic acid A [PMID 33212167]; bis(2-ethylhexyl) phthalate [PMID 28412506]; butanal [PMID 26079696]; cadmium atom [PMID 35301059]; calcitriol [PMID 26485663]; carbamazepine [PMID 25979313]; cyclosporin A [PMID 27989131]; ethanol [PMID 29432896]; pentanal [PMID 26079696]; polychlorobiphenyl [PMID 21334430]; progesterone [PMID 21540246]; valproic acid [PMID 25979313, 28001369, 29154799].